hsa-miR-4655-3p
Homo sapiens, miRTarBase

Content: experimentally tested microRNA to target interactions; genes are those of the organism named

Weak evidence from HITS-CLIP, PMID 19536157 (4):
- PTPRF (protein tyrosine phosphatase receptor type F)
- PXDC1 (PX domain containing 1)
- PTCD1 (pentatricopeptide repeat domain 1)
- ATP5MF-PTCD1 (ATP5MF-PTCD1 readthrough)

Weak evidence from HITS-CLIP, PMID 23824327 (2):
RRM2 ZNF483

Weak evidence from PAR-CLIP, PMID 21572407 (1):
- EGLN3 (egl-9 family hypoxia inducible factor 3)

Weak evidence from PAR-CLIP, PMID 23592263 (1):
PPM1F

Weak evidence from PAR-CLIP, PMID 26701625 (3):
DOHH, EFNB1, SEPTIN9
